1-deoxy-D-xylulose 5-phosphate biosynthesis in Synechococcus sp. (strain JA-3-3Ab) (Cyanobacteria bacterium Yellowstone A-Prime)

Class: Metabolic intermediate biosynthesis

Sub-pathway: 1-deoxy-D-xylulose 5-phosphate from D-glyceraldehyde 3-phosphate and pyruvate
Step 1 of 1: 1-deoxy-D-xylulose-5-phosphate synthase, gene dxs (CYA_1701), UniProt Q2JTX2, EC 2.2.1.7
  D-glyceraldehyde 3-phosphate + pyruvate + H(+) = 1-deoxy-D-xylulose 5-phosphate + CO2 [RHEA:12605]
  Cofactors: Mg(2+), thiamine diphosphate
  Function: Catalyzes the acyloin condensation reaction between C atoms 2 and 3 of pyruvate and glyceraldehyde 3-phosphate to yield 1-deoxy-D-xylulose-5-phosphate (DXP).
  Evidence for the pathway: by sequence model
